# CTP diphosphate-lyase (cyclizing; 3',5'-cyclic-CMP-forming)
KEGG reaction R00574

[Equation]
CTP <=> 3',5'-Cyclic CMP + Diphosphate

[Compounds]
* Diphosphate (C00013, H4P2O7)
* CTP (C00063, C9H16N3O14P3)
* 3',5'-Cyclic CMP (C00941, C9H12N3O7P)

[Substrate-product pairs]
* CTP / 3',5'-Cyclic CMP (RC00295)

[Pathways]
* Pyrimidine metabolism (map00240)

[Enzymes]
* cytidylate cyclase (EC 4.6.1.6)

[Orthologs]
* cytidylate cyclase (pycC, K27604)

[Cross-references]
* RHEA: 14740
